# OR52E5
Organism: Homo sapiens
Identifier: Q8NH55
Protein name: Olfactory receptor 52E5

Regulation collected from pathway and interaction resources:
E2F4 (Transcription factor E2F4) regulates transcription of OR52E5 [HTRIdb; PMID 17531812]

Intercellular roles and location: cell surface, plasma membrane, receptor, transmembrane